Possible Homo sapiens genes, matched automatically to the figure's text: VPS35, JAK2, TRIM27, JAK1, STAT3, SPHK1, TRIM14, TRIM29, TRIM40, REL, TRIM31, USP14, RELB, CXCL13, CCL19, CCL21

Caption: Effects of TRIMs on proinflammatory STAT3 (A) and NF-κB (B) signaling cascades in CRC. (A) TRIM14 promotes colorectal cancer cell migration and invasion mainly through induction of SPHK1 which by increasing the synthesis of S1P promotes activation of STAT3 and induction of STAT3-repsonsive genes through extracellular binding to the type-1 S1P receptor. However, the detailed mechanism of SPHK1 activation by TRIM14 is still unknown. TRIM27 can induce formation of JAK1/STAT3 containing complexes through physically interacting with the retromer complex VPS35 thereby facilitating STAT3 phosphorylation at tyrosine (pY). Instead, TRIM29 may enhance the constitutively active JAK2/STAT3 pathway presumably upstream of JAK2/STAT3 (question mark). By contrast, TRIM52 activates STAT3 signaling indirectly via promoting polyubiquitination and proteasomal degradation of Shp2, a protein tyrosine phosphatase involved in the negative regulation of STAT3. TRIMs with a stimulatory effect on STAT signaling are marked in green. G: G-protein; IAP2: inhibitor of apoptosis protein 2; JAK: Janus kinase; MMP: matrix metalloproteinase; SPHK1: human sphingosine kinase 1; S1P: sphingosine 1-phosphate; S1PR: S1P receptor; VEGF: vascular endothelial derived growth factor. (B) Overexpression of TRIM31 in CRC promotes invasion and metastasis of CRC cells through an activation of the canonical NF-κB pathway which leads to an upregulation of pro-inflammatory cytokines. By contrast, TRIM40 inhibits NF-κB mainly through promoting neddylation of IKKγ (synonym: NEMO) resulting in the stabilization of the IκBα protein and subsequently to the induction of NF-κB-responsive gene promoters e.g., those of diverse chemokines encoding genes. TRIM14 can activate the non-canonical NF-κB pathway and induction of RelB/p52 target genes by preventing p100/p52 from the autophagy-mediated degradation. Mechanistically, the direct physical interaction of TRIM14 with p100/p52 induces the recruitment of the deubiquitinating enzyme USP14 which cleaves K63-linked ubiquitin chains of p100/p52 preventing its autophagic degradation. TRIMs with a stimulatory effect on NF-κB signaling pathways are marked in green; TRIMs with an inhibitory effect are depicted in red. COX-2: cyclooxygenase-2; IKK: inhibitor of NF-κB kinase subunit γ; IL: interleukin; LTβR: Lymphotoxin β-receptor; NEMO: NF-κB essential modulator; NIK: NF-κB inducing kinase; TAK1: TGFβ activated kinase 1; TNFα: tumor necrosis factor α; TNFR: TNF-receptor; USP14: ubiquitin-specific protease 14.
Paper: Multifaceted Roles of TRIM Proteins in Colorectal Carcinoma. Wolfgang Eberhardt, et al. Int J Mol Sci. 2020 Oct;21(20):7532. PMC7590211, F4
Pathway figure: TRIMs on proinflammatory STAT3 (A) and NFKB (B) signaling cascades in CRC
